Olfr141 (MGI:MGI:2177524)
GO-CAM causal activity model. Organism: Mus musculus.

Annotated activities:
- Or5t18 acts causally upstream of or within G protein-coupled receptor signaling pathway [sequence alignment: PMID 14611657]
- Or5t18 acts causally upstream of or within sensory perception of smell [sequence alignment: PMID 14611657]
- Or5t18 has olfactory receptor activity [sequence alignment: PMID 14611657]
Other statements:
- Or5t18 (located in membrane) [sequence alignment: PMID 14611657]